Pathway figure: Wnt signaling pathways
Paper: Glomerulocystic kidney disease. John J. Bissler, et al. Pediatr Nephrol. 2010 Oct;25(10):2049-2059. PMC2923715, F5
Text mining of the figure suggests these Homo sapiens genes: NPHP3, RHOA, CTNNB1

Caption: Wnt signaling pathways. The canonical pathway is mediated through the cystoplasmic protein disheveled (Dvl) and ultimately effected through β-catenin-mediated transcription. The non-canonical pathway is mediated through membrane-bound Dvl and ultimately controls planar cell polarity. Inversin, the NPHP2 gene product, in concert with the NPHP3 protein, appears to facilitate development by controlling the Wnt pathway signaling. RhoA Ras homolog gene family, member A
